Sco-GEM: cholesterol degradation to androstenedione II (cholesterol dehydrogenase)
Organism: Streptomyces coelicolor A3(2)
1 reaction and 2 genes.
The model file names no subsystems; reactions are grouped by the subsystem or pathway that their identifiers have in BiGG, VMH, KEGG or MetaCyc, so a group may be only a fragment of its pathway.

- (25S)-3-oxocholest-4-en-26-oyl-CoA ⇌ (25R)-3-oxocholest-4-en-26-oyl-CoA in the cytoplasm. (25S)-3-oxocholest-4-en-26-oyl-CoA racemase (EC 5.1.99.4), encoded by G_SCO6785 [SCO6785] or G_SCO6730 [SCO6730]. MetaNetX MNXR121061.

Genes: G_SCO6785, G_SCO6730